Organism: Thermus thermophilus

Sub-pathway: L-threonine from L-aspartate
Step 1 of 5: Aspartokinase, gene ask, UniProt P61489, EC 2.7.2.4
  L-aspartate + ATP = 4-phospho-L-aspartate + ADP [RHEA:23776] PMID:16232547, PMID:7773416
  Regulation: Inhibited by threonine.
  Function: Catalyzes the phosphorylation of the beta-carboxyl group of aspartic acid with ATP to yield 4-phospho-L-aspartate, which is involved in the branched biosynthetic pathway leading to the biosynthesis of amino acids threonine, isoleucine and methionine.

Pathway: L-threonine biosynthesis (amino-acid biosynthesis) in Thermus thermophilus.
